Melanocyte differentiation enabled by h2az2a Drer
Organism: Danio rerio
Type: Gene Ontology causal activity model

Activities:
1. activity of h2az2a [PMID 32098766]
   is causally upstream of or within positive regulation of melanocyte differentiation [PMID 32098766]

Gene products: h2az2a